EC 3.4.22.27: cathepsin S (BRENDA) (part 11 of 19)
Reaction: similar to cathepsin L, but with much less activity on Z-Phe-Arg-/-NHMec, and additional information activity on the Z-Val-Val-Arg-/- compound

IC50 (continued):
- 0.00001 mM for 1-(1'-[(2S)-3-[3-[4-chloro-3-[(4-chlorophenyl)ethynyl]phenyl]-5-(methylsulfonyl)-4,5,6,7-tetrahydro-1H-pyrazolo[4,3-c]pyridin-1-yl]-2-hydroxypropyl]-4,4'-bipiperidin-1-yl)ethanone; Homo sapiens [Ameriks 2009b]
- 0.00001 mM for 1-(1-[3-[3-(3,4-dichlorophenyl)-5-(methylsulfonyl)-4,5,6,7-tetrahydro-1H-pyrazolo[4,3-c]pyridin-1-yl]propyl]piperidin-4-yl)-1,3-dihydro-2H-benzimidazol-2-one (IC50: 10 nM); Homo sapiens [Gustin 2005]
- 0.00001 mM for 1-[5-(methylsulfonyl)-3-[3-[[2-(piperidin-1-yl)ethyl]sulfanyl]-4-(trifluoromethyl)phenyl]-4,5,6,7-tetrahydro-1H-pyrazolo[4,3-c]pyridin-1-yl]-3-[4-(pyridin-2-yl)piperidin-1-yl]propan-2-ol; Homo sapiens [Wiener 2010a]
- 0.00001 mM for 1-methyl-6-[4-(pyridin-4-ylmethoxy)-3-(trifluoromethyl)phenyl]-1H-imidazo[4,5-c]pyridine-4-carbonitrile (pH and temperature not specified in the publication); Homo sapiens [Cai 2010a]
- 0.00001 mM for 2-([5-[1-[2-hydroxy-3-[4-(2-methoxyphenyl)piperidin-1-yl]propyl]-5-(methylsulfonyl)-4,5,6,7-tetrahydro-1H-pyrazolo[4,3-c]pyridin-3-yl]-2-(trifluoromethyl)phenyl]sulfanyl)-1-(morpholin-4-yl)ethanone; Homo sapiens [Wiener 2010b]
- 0.00001 mM for 2-([5-[1-[2-hydroxy-3-[4-(pyridin-2-yl)piperidin-1-yl]propyl]-5-(methylsulfonyl)-4,5,6,7-tetrahydro-1H-pyrazolo[4,3-c]pyridin-3-yl]-2-(trifluoromethyl)phenyl]sulfanyl)-1-(morpholin-4-yl)ethanone; Homo sapiens [Wiener 2010b]
- 0.00001 mM for 2-([5-[1-[2-hydroxy-3-[4-(pyridin-2-yl)piperidin-1-yl]propyl]-5-(methylsulfonyl)-4,5,6,7-tetrahydro-1H-pyrazolo[4,3-c]pyridin-3-yl]-2-(trifluoromethyl)phenyl]sulfanyl)-1-(piperidin-1-yl)ethanone; Homo sapiens [Wiener 2010b]
- 0.00001 mM for 2-([5-[1-[3-[4-(2-fluorophenyl)piperazin-1-yl]-2-hydroxypropyl]-5-(methylsulfonyl)-4,5,6,7-tetrahydro-1H-pyrazolo[4,3-c]pyridin-3-yl]-2-(trifluoromethyl)phenyl]sulfanyl)-1-(morpholin-4-yl)ethanone; Homo sapiens [Wiener 2010b]
- 0.00001 mM for 2-[1-(2-hydroxy-3-[5-(methylsulfonyl)-3-[3-[[2-(piperidin-1-yl)ethyl]sulfanyl]-4-(trifluoromethyl)phenyl]-4,5,6,7-tetrahydro-1H-pyrazolo[4,3-c]pyridin-1-yl]propyl)piperidin-4-yl]benzonitrile; Homo sapiens [Wiener 2010a]
- 0.00001 mM for 2-hydroxy-1-(1-[2-hydroxy-3-[4-(2-methoxyphenyl)piperidin-1-yl]propyl]-3-[3-[[2-(morpholin-4-yl)-2-oxoethyl]sulfanyl]-4-(trifluoromethyl)phenyl]-1,4,6,7-tetrahydro-5H-pyrazolo[4,3-c]pyridin-5-yl)ethanone; Homo sapiens [Wiener 2010b]
- 0.00001 mM for 2-hydroxy-1-(1-[2-hydroxy-3-[4-(pyridin-2-yl)piperidin-1-yl]propyl]-3-[3-[[2-(morpholin-4-yl)-2-oxoethyl]sulfanyl]-4-(trifluoromethyl)phenyl]-1,4,6,7-tetrahydro-5H-pyrazolo[4,3-c]pyridin-5-yl)ethanone; Homo sapiens [Wiener 2010b]
- 0.00001 mM for 4-[(1-acetylpiperidin-4-yl)methoxy]-2-cyano-N-methyl-6-[(spiro[3.5]non-7-ylmethyl)amino]pyrimidine-5-carboxamide (determined by a fluorometric assay with recombinant catS employing L-Leu-Leu-Arg-7-amido-4-methylcoumarin as synthetic substrate); Homo sapiens [Irie 2008c]
- 0.00001 mM for 4-[1-(2-hydroxy-3-[5-(methylsulfonyl)-3-[3-[[2-(morpholin-4-yl)-2-oxoethyl]sulfanyl]-4-(trifluoromethyl)phenyl]-4,5,6,7-tetrahydro-1H-pyrazolo[4,3-c]pyridin-1-yl]propyl)piperidin-4-yl]-2H-1,4-benzoxazin-3(4H)-one; Homo sapiens [Wiener 2010b]
- 0.00001 mM for 4-[4-methyl-3-(trifluoromethyl)phenyl]-6-propylpyrimidine-2-carbonitrile (pH and temperature not specified in the publication); Homo sapiens [Cai 2010b]
- 0.00001 mM for 6-[[4-(4-acetylpiperazin-1-yl)phenoxy]methyl]-7-(2-cyclohexylethyl)-7H-pyrrolo[2,3-d]pyrimidine-2-carbonitrile (mus Cat S, Z-Leu-Leu-Arg-7-amido-4-methylcoumarin as substrate); Mus musculus [Irie 2008d]
- 0.00001 mM for 6-[[4-(4-acetylpiperazin-1-yl)phenoxy]methyl]-7-(2-cyclohexylethyl)-7H-pyrrolo[2,3-d]pyrimidine-2-carbonitrile (rat Cat S, Z-Leu-Leu-Arg-7-amido-4-methylcumarin as substrate); Rattus norvegicus [Irie 2008d]
- 0.00001 mM for 6-[[4-(4-acetylpiperazin-1-yl)phenoxy]methyl]-7-[2-(4,4-difluorocyclohexyl)ethyl]-7H-pyrrolo[2,3-d]pyrimidine-2-carbonitrile; Homo sapiens [Wiener 2010c]
- 0.00001 mM for 7-(2-cyclohexylethyl)-6-(phenoxymethyl)-7H-pyrrolo[2,3-d]pyrimidine-2-carbonitrile; Homo sapiens [Wiener 2010c]
- 0.00001 mM for 7-(2-cyclohexylethyl)-6-(phenoxymethyl)-7H-pyrrolo[2,3-d]pyrimidine-2-carbonitrile (inhibition profiles are determined by a fluorometric assay with recombinant CAT S employing Z-Leu-Leu-Arg-7-amido-4-methylcoumarin as synthetic substrate); Homo sapiens [Irie 2008a]
- 0.00001 mM for N-(1-cyanocyclopropyl)-3-(methylsulfonyl)-N2-[(1S)-2,2,2-trifluoro-1-(4'-fluorobiphenyl-4-yl)ethyl]-L-alaninamide; Homo sapiens [Wiener 2010c]
- 0.00001 mM for tert-butyl 1'-[(2S)-3-[3-[4-chloro-3-[(4-chlorophenyl)ethynyl]phenyl]-5-(methylsulfonyl)-4,5,6,7-tetrahydro-1H-pyrazolo[4,3-c]pyridin-1-yl]-2-hydroxypropyl]-4,4'-bipiperidine-1-carboxylate; Homo sapiens [Ameriks 2009b]
- 0.000011 mM for 1-methyl-6-[4-[2-(6-methylpyridin-2-yl)ethoxy]-3-(trifluoromethyl)phenyl]-1H-imidazo[4,5-c]pyridine-4-carbonitrile (pH and temperature not specified in the publication); Homo sapiens [Cai 2010a]
- 0.000011 mM for 7-(2-cyclohexylethyl)-6-[(pyridine-2-yloxy)methyl]-7H-pyrrolo[2,3-d]pyrimidine-2-carbonitrile (inhibition profiles are determined by a fluorometric assay with recombinant CAT S employing Z-Leu-Leu-Arg-7-amido-4-methylcoumarin as synthetic substrate); Homo sapiens [Irie 2008a]
- 0.000011 mM for methyl (2R)-2-[[(1S)-1-(4-bromophenyl)-2,2,2-trifluoroethyl]amino]-3-[(1-cyanocyclopropyl)amino]-3-oxopropane-1-sulfinate; Homo sapiens [Gauthier 2007]
- 0.000011 mM for morpholine-4-carboxylic acid [1S-[1S-(benzoyl-hydrazonomethyl)-3-phenyl-propylcarbamoyl]-3-methyl-butyl]-amide (IC50: 11 nM); Homo sapiens [Cywin 2003]
- 0.000011 mM for N-[(1S)-1-(cyclohexylmethyl)-2-[[(1S)-1-methyl-2-[[4-(trifluoromethoxy)phenyl]amino]ethyl]amino]-2-oxoethyl]morpholine-4-carboxamide; Rattus norvegicus [Tully 2006c]
- 0.000011 mM for N-[(1S)-1-(cyclohexylmethyl)-2-[[(1S)-1-methyl-2-[[4-(trifluoromethoxy)phenyl]amino]ethyl]amino]-2-oxoethyl]morpholine-4-carboxamide (IC50: 11 nM); Homo sapiens [Tully 2006a]
- 0.000011 mM for N-[(1S)-1-(cyclohexylmethyl)-2-[[(1S)-2-(5-fluoro-3,3-dimethyl-2,3-dihydro-1H-indol-1-yl)-1-methylethyl]amino]-2-oxoethyl]morpholine-4-carboxamide; Rattus norvegicus [Tully 2006c]
- 0.000011 mM for N-[(1S)-1-(cyclohexylmethyl)-2-oxo-2-[(2-[[4-(trifluoromethoxy)phenyl]amino]ethyl)amino]ethyl]-5-[3-(trifluoromethyl)phenyl]furan-2-carboxamide; Rattus norvegicus [Tully 2006c]
- 0.000011 mM for N-[(1S)-1-(cyclohexylmethyl)-2-oxo-2-[(2-[[4-(trifluoromethoxy)phenyl]amino]ethyl)amino]ethyl]-5-[3-(trifluoromethyl)phenyl]furan-2-carboxamide (IC50: 11 nM); Homo sapiens [Tully 2006a]
- 0.000011 mM for N-[(1S)-1-(cyclohexylmethyl)-2-oxo-2-[[(1S)-1-([[4-(trifluoromethoxy)phenyl]amino]methyl)propyl]amino]ethyl]morpholine-4-carboxamide; Rattus norvegicus [Tully 2006c]
- 0.000011 mM for N2-(7-chloro-1,3-benzoxazol-2-yl)-3-cyclohexyl-N-(1-methyl-2-[[4-(methylsulfonyl)phenyl]amino]ethyl)-L-alaninamide (IC50: 11 nM); Homo sapiens [Tully 2006a]
- 0.000012 mM for (3S)-3-[(N-1,3-benzoxazol-2-yl-3-cyclohexyl-L-alanyl)amino]-4-(5-fluoro-2,3-dihydro-1H-indol-1-yl)butanoic acid (IC50: 12 nM); Homo sapiens [Tully 2006a]
- 0.000012 mM for 6-[[4-(4-acetylpiperazin-1-yl)-2-fluorophenoxy]methyl]-7-(2-cyclohexylethyl)-7H-pyrrolo[2,3-d]pyrimidine-2-carbonitrile (rat Cat S, Z-Leu-Leu-Arg-7-amido-4-methylcumarin as substrate); Rattus norvegicus [Irie 2008d]
- 0.000012 mM for N-(4-[[2-cyano-7-(2-cyclohexylethyl)-7H-pyrrolo[2,3-d]pyrimidine-6-yl]methoxy]phenyl)propanamide (inhibition profiles are determined by a fluorometric assay with recombinant CAT S employing Z-Leu-Leu-Arg-7-amido-4-methylcoumarin as synthetic substrate); Homo sapiens [Irie 2008a]
- 0.000012 mM for N-[(1S)-1-(cyclohexylmethyl)-2-[[(1S)-1-methyl-2-[[4-(trifluoromethoxy)phenyl]amino]ethyl]amino]-2-oxoethyl]tetrahydro-2H-pyran-4-carboxamide; Rattus norvegicus [Tully 2006c]
- 0.000012 mM for N-[(1S)-1-(cyclohexylmethyl)-2-[[(1S)-1-methyl-2-[[4-(trifluoromethoxy)phenyl]amino]ethyl]amino]-2-oxoethyl]tetrahydro-2H-pyran-4-carboxamide (IC50: 12 nM); Homo sapiens [Tully 2006a]
- 0.000012 mM for N-[(1S)-2-[[(1S)-1-methyl-2-[[4-(trifluoromethoxy)phenyl]amino]ethyl]amino]-2-oxo-1-[(2-phenylethyl)sulfanyl]ethyl]morpholine-4-carboxamide; Rattus norvegicus [Tully 2006c]
- 0.000012 mM for tetrahydro-2H-pyran-4-yl [(1S)-1-(cyclohexylmethyl)-2-[[(1S)-1-methyl-2-[[4-(trifluoromethoxy)phenyl]amino]ethyl]amino]-2-oxoethyl]carbamate; Rattus norvegicus [Tully 2006c]
- 0.000012 mM for tetrahydro-2H-pyran-4-yl [(1S)-1-(cyclohexylmethyl)-2-[[(1S)-1-methyl-2-[[4-(trifluoromethoxy)phenyl]amino]ethyl]amino]-2-oxoethyl]carbamate (IC50: 12 nM); Homo sapiens [Tully 2006a]
- 0.0000123 mM for N2-(7-chloro-1,3-benzoxazol-2-yl)-3-cyclohexyl-N-[2-(5-fluoro-2-oxo-2,3-dihydro-1H-indol-1-yl)-1-methylethyl]-L-alaninamide (IC50: 12.3 nM); Homo sapiens [Tully 2006a]
- 0.0000124 mM for (4R)-N-[1-(1,3-benzoxazol-2-yl)-1-oxobutan-2-yl]-1-phenyl-4-(phenylsulfonyl)-L-prolinamide (pH and temperature not specified in the publication); Homo sapiens [Kim. M.; Jeon. J.; Song. J.; Suh. K.H.; Kim. Y.H.; Min. K.H.; Lee. K.O. 2013]
- 0.0000126 mM for 1-methyl-6-[4-(pyridin-3-ylmethoxy)-3-(trifluoromethyl)phenyl]-1H-imidazo[4,5-c]pyridine-4-carbonitrile (pH and temperature not specified in the publication); Homo sapiens [Cai 2010a]
- 0.000013 mM for 2-[N-(4-cyanophenyl)-L-leucyl]pyrazolidine-1-carbonitrile; Homo sapiens [Wiener 2010c]
- 0.000013 mM for 4-[4-fluoro-3-(trifluoromethyl)phenyl]-6-propylpyrimidine-2-carbonitrile (pH and temperature not specified in the publication); Homo sapiens [Cai 2010b]
- 0.000013 mM for 6-[[4-(1-acetyl-1,2,3,6-tetrahydropyridine-4-yl)phenoxy]methyl]-7-(2-cyclohexylethyl)-7H-pyrrolo[2,3-d]pyrimidine-2-carbonitrile (inhibition profiles are determined by a fluorometric assay with recombinant CAT S employing Z-Leu-Leu-Arg-7-amido-4-methylcoumarin as synthetic substrate); Homo sapiens [Irie 2008a]
- 0.000013 mM for methyl 1-[3-[4-(6-chloro-2-oxo-3,4-dihydroquinolin-1(2H)-yl)piperidin-1-yl]-2-hydroxypropyl]-3-[4-(trifluoromethyl)phenyl]-1,4,6,7-tetrahydro-5H-pyrazolo[4,3-c]pyridine-5-sulfinate; Homo sapiens [Grice 2006]
- 0.000014 mM for (2R)-N-[(3R)-3-cyano-1-cyclohexylpyrrolidin-3-yl]-2-[(4-methylcyclohexyl)methyl]-4-morpholin-4-yl-4-oxobutanamide; Homo sapiens [Bekkali 2007]
- 0.000014 mM for 2-cyano-4-(cyclohexylmethoxy)-N-(2-phenylethyl)pyrimidine-5-carboxamide; Homo sapiens [Wiener 2010c]
- 0.000014 mM for 2-cyano-4-(cyclohexylmethoxy)-N-(2-phenylethyl)pyrimidine-5-carboxamide (inhibition is determined by a fluorometric assay with recombinant Cat S); Homo sapiens [Irie 2008b]
- 0.000014 mM for 6-[[4-(4-acetylpiperazin-1-yl)-2-fluorophenoxy]methyl]-7-(2-cyclohexylethyl)-7H-pyrrolo[2,3-d]pyrimidine-2-carbonitrile (mus Cat S, Z-Leu-Leu-Arg-7-amido-4-methylcoumarin as substrate); Mus musculus [Irie 2008d]
- 0.0000141 mM for 1-methyl-6-[4-(piperidin-4-ylmethoxy)-3-(trifluoromethyl)phenyl]-1H-imidazo[4,5-c]pyridine-4-carbonitrile (pH and temperature not specified in the publication); Homo sapiens [Cai 2010a]
- 0.000015 mM for 1,2-dichloro-4-([[(2R)-3-[(1-cyanocyclopropyl)amino]-3-oxo-2-[[(1S)-2,2,2-trifluoro-1-phenylethyl]amino]propyl]sulfinyl]oxy)benzene (IC50 less than 0.2 mM); Rattus norvegicus [Gauthier 2007]
- 0.000015 mM for 2-cyano-N-(2-phenylethyl)-4-[(spiro[2.5]oct-6-ylmethyl)amino]pyrimidine-5-carboxamide; Homo sapiens [Wiener 2010c]
- 0.000015 mM for 2-cyano-N-(2-phenylethyl)-4-[(spiro[2.5]oct-6-ylmethyl)amino]pyrimidine-5-carboxamide (inhibition is determined by a fluorometric assay with recombinant Cat S); Homo sapiens [Irie 2008b]
- 0.000015 mM for 4-[4-methoxy-3-(trifluoromethyl)phenyl]-6-propylpyrimidine-2-carbonitrile (pH and temperature not specified in the publication); Homo sapiens [Cai 2010b]
- 0.000015 mM for 6-[[4-(1-acetylpiperidin-4-yl)phenoxy]methyl]-7-(2-cyclohexylethyl)-7H-pyrrolo[2,3-d]pyrimidine-2-carbonitrile; Homo sapiens [Wiener 2010c]
- 0.000015 mM for 6-[[4-(1-acetylpiperidine-4-yl)phenoxy]methyl]-7-(2-cyclohexylethyl)-7H-pyrrolo[2,3-d]pyrimidine-2-carbonitrile (inhibition profiles are determined by a fluorometric assay with recombinant CAT S employing Z-Leu-Leu-Arg-7-amido-4-methylcoumarin as synthetic substrate); Homo sapiens [Irie 2008a]
- 0.000015 mM for N2-(7-chloro-1,3-benzoxazol-2-yl)-3-cyclohexyl-N-[2-(5-fluoro-2,2-dimethyl-2,3-dihydro-1H-indol-1-yl)-1-methylethyl]-L-alaninamide (IC50: 15 nM); Homo sapiens [Tully 2006a]
- 0.000015 mM for N2-(7-chloro-1,3-benzoxazol-2-yl)-3-cyclohexyl-N-[2-(5-fluoro-2,3-dihydro-1H-indol-1-yl)-1-methylethyl]-L-alaninamide (IC50: 15 nM); Homo sapiens [Tully 2006a]
- 0.000016 mM for 2-[N-(3-chlorophenyl)-L-leucyl]tetrahydropyridazine-1(2H)-carbonitrile; Homo sapiens [Wiener 2010c]
- 0.000016 mM for 4-[[2-cyano-7-(2-cyclohexylethyl)-7H-pyrrolo[2,3-d]pyrimidin-6-yl]methoxy]benzoic acid (inhibition profiles are determined by a fluorometric assay with recombinant CAT S employing Z-Leu-Leu-Arg-7-amido-4-methylcoumarin as synthetic substrate); Homo sapiens [Irie 2008a]
- 0.000016 mM for 4-chloro-N-[2-[(4-methoxyphenyl)amino]ethyl]-Na-[(3-methylphenyl)carbonyl]-L-phenylalaninamide (IC50: 16 nM); Homo sapiens [Liu 2005]
- 0.000016 mM for methyl 1-[3-[4-(6-chloro-3-oxo-2,3-dihydro-4H-1,4-benzoxazin-4-yl)piperidin-1-yl]-2-hydroxypropyl]-3-[4-(trifluoromethyl)phenyl]-1,4,6,7-tetrahydro-5H-pyrazolo[4,3-c]pyridine-5-sulfinate; Homo sapiens [Grice 2006]
- 0.000016 mM for N-[(1S)-2-([2-[(4-methoxyphenyl)amino]ethyl]amino)-1-(naphthalen-2-ylmethyl)-2-oxoethyl]-3-methylbenzamide (IC50: 16 nM); Homo sapiens [Liu 2005]
- 0.000017 mM for 3-cyclohexyl-N-[2-[(4-methoxyphenyl)amino]ethyl]-N2-[(4-phenoxyphenyl)acetyl]-L-alaninamide (IC50: 17 nM); Homo sapiens [Liu 2005]
- 0.000017 mM for 6-[[4-(4-acetylpiperazin-1-yl)phenoxy]methyl]-7-[2-(4-chlorophenyl)ethyl]-7H-pyrrolo[2,3-d]pyrimidine-2-carbonitrile; Homo sapiens [Wiener 2010c]
- 0.000017 mM for N-[(1S)-1-(cyclohexylmethyl)-2-oxo-2-[(2-[[4-(trifluoromethoxy)phenyl]amino]ethyl)amino]ethyl]-1-benzofuran-2-carboxamide; Rattus norvegicus [Tully 2006c]
- 0.000017 mM for N-[(1S)-1-(cyclohexylmethyl)-2-oxo-2-[(2-[[4-(trifluoromethoxy)phenyl]amino]ethyl)amino]ethyl]-1-benzofuran-2-carboxamide (IC50: 17 nM); Homo sapiens [Tully 2006a]
- 0.000018 mM for (2R)-N-[(1S)-1-(cyclohexylmethyl)-2-[[(1S)-1-methyl-2-[[4-(trifluoromethoxy)phenyl]amino]ethyl]amino]-2-oxoethyl]tetrahydrofuran-2-carboxamide (IC50: 18 nM); Homo sapiens [Tully 2006a]
- 0.000018 mM for (2S)-N-[(1S)-1-(cyclohexylmethyl)-2-[[(1S)-1-methyl-2-[[4-(trifluoromethoxy)phenyl]amino]ethyl]amino]-2-oxoethyl]tetrahydrofuran-2-carboxamide; Rattus norvegicus [Tully 2006c]
- 0.000018 mM for methyl 1-[3-[4-(6-chloro-2-oxo-3,4-dihydroquinazolin-1(2H)-yl)piperidin-1-yl]-2-hydroxypropyl]-3-[4-(trifluoromethyl)phenyl]-1,4,6,7-tetrahydro-5H-pyrazolo[4,3-c]pyridine-5-sulfinate; Homo sapiens [Grice 2006]
- 0.000018 mM for methyl 3-(4-bromophenyl)-1-[3-[4-(6-chloro-2-oxo-3,4-dihydroquinolin-1(2H)-yl)piperidin-1-yl]-2-hydroxypropyl]-1,4,6,7-tetrahydro-5H-pyrazolo[4,3-c]pyridine-5-sulfinate; Homo sapiens [Grice 2006]
- 0.0000181 mM for (4R)-1-acetyl-N-[1-(1,3-benzoxazol-2-yl)-1-oxopropan-2-yl]-4-(phenylsulfonyl)-L-prolinamide (pH and temperature not specified in the publication); Homo sapiens [Kim. M.; Jeon. J.; Song. J.; Suh. K.H.; Kim. Y.H.; Min. K.H.; Lee. K.O. 2013]
- 0.000019 mM for 2-[N-[3-(trifluoromethyl)phenyl]-L-isoleucyl]tetrahydropyridazine-1(2H)-carbonitrile; Homo sapiens [Wiener 2010c]
- 0.000019 mM for 6-(4-chlorobenzyl)-7-[2-(4-chlorophenyl)ethyl]-7H-pyrrolo[2,3-d]pyrimidine-2-carbonitrile (KI value is above 1 microM, pyrrolopyrimidine inhibitor by modification of the P2 moieties); Homo sapiens [Irie 2008a]
- 0.000019 mM for morpholine-4-carboxylic acid [1S-(2-benzyloxy-1R-cyano-ethylcarbamoyl)-3-methylbutyl]amide (IC50: 19 nM); Homo sapiens [Ward 2002]
- 0.000019 mM for N-[2-[(4-methoxyphenyl)amino]ethyl]-Na-[(3-methylphenyl)carbonyl]-4-(trifluoromethyl)-L-phenylalaninamide (IC50: 19 nM); Homo sapiens [Liu 2005]
- 0.000019 mM for N2-(7-chloro-1,3-benzoxazol-2-yl)-3-cyclohexyl-N-[2-[(4-fluorophenyl)amino]ethyl]-L-alaninamide (IC50: 19 nM); Homo sapiens [Tully 2006a]
- 0.00002 mM for 1-[1-(3-[5-(methylsulfonyl)-3-[3-[[2-(morpholin-4-yl)-2-oxoethyl]sulfanyl]-4-(trifluoromethyl)phenyl]-4,5,6,7-tetrahydro-1H-pyrazolo[4,3-c]pyridin-1-yl]propyl)piperidin-4-yl]pyrrolidin-2-one; Homo sapiens [Wiener 2010b]
- 0.00002 mM for 1-methyl-6-[4-(pyridin-2-ylmethoxy)-3-(trifluoromethyl)phenyl]-1H-imidazo[4,5-c]pyridine-4-carbonitrile (pH and temperature not specified in the publication); Homo sapiens [Cai 2010a]
- 0.00002 mM for 2-([5-[1-[2-hydroxy-3-[4-(3-methyl-1,2,4-oxadiazol-5-yl)piperidin-1-yl]propyl]-5-(methylsulfonyl)-4,5,6,7-tetrahydro-1H-pyrazolo[4,3-c]pyridin-3-yl]-2-(trifluoromethyl)phenyl]sulfanyl)-1-(morpholin-4-yl)ethanone; Homo sapiens [Wiener 2010b]
- 0.00002 mM for 2-[5-carbamoyl-3-(4-iodophenyl)-4,5,6,7-tetrahydro-1H-pyrazolo[4,3-c]pyridin-1-yl]-1-[[4-(2-cyanophenyl)piperazin-1-yl]methyl]ethyl carbamate (IC50: 20 nM); Homo sapiens [Gustin 2005]
- 0.00002 mM for 2-[[5-(5-acetyl-1-[2-hydroxy-3-[4-(2-methoxyphenyl)piperidin-1-yl]propyl]-4,5,6,7-tetrahydro-1H-pyrazolo[4,3-c]pyridin-3-yl)-2-(trifluoromethyl)phenyl]sulfanyl]-1-(morpholin-4-yl)ethanone; Homo sapiens [Wiener 2010b]
- 0.00002 mM for 6-[[4-(4-acetylpiperazin-1-yl)phenoxy]methyl]-7-[2-(4,4-difluorocyclohexyl)ethyl]-7H-pyrrolo[2,3-d]pyrimidine-2-carbonitrile (mus Cat S, Z-Leu-Leu-Arg-7-amido-4-methylcoumarin as substrate); Mus musculus [Irie 2008d]
- 0.00002 mM for methyl 1-[3-[3-[4-chloro-3-[(4-chlorophenyl)ethynyl]phenyl]-5-(methylsulfonyl)-4,5,6,7-tetrahydro-1H-pyrazolo[4,3-c]pyridin-1-yl]-2-hydroxypropyl]piperidine-4-carboxylate; Homo sapiens [Ameriks 2009b]
- 0.0000207 mM for (4R)-1-acetyl-N-[1-(1,3-benzoxazol-2-yl)-1-oxobutan-2-yl]-4-(phenylsulfanyl)-L-prolinamide (pH and temperature not specified in the publication); Homo sapiens [Kim. M.; Jeon. J.; Song. J.; Suh. K.H.; Kim. Y.H.; Min. K.H.; Lee. K.O. 2013]
- 0.000021 mM for 1-[([[(2R)-3-[(1-cyanocyclopropyl)amino]-3-oxo-2-[[(1S)-2,2,2-trifluoro-1-(4-fluorophenyl)ethyl]amino]propyl]sulfinyl]oxy)methyl]-2,3-difluorobenzene; Rattus norvegicus [Gauthier 2007]
- 0.000021 mM for 6-(4-chlorobenzyl)-7-(2-cyclohexylethyl)-7H-pyrrolo[2,3-d]pyrimidine-2-carbonitrile; Homo sapiens [Wiener 2010c]
- 0.000021 mM for 6-(4-chlorobenzyl)-7-(2-cyclohexylethyl)-7H-pyrrolo[2,3-d]pyrimidine-2-carbonitrile (inhibition profiles are determined by a fluorometric assay with recombinant CAT S employing Z-Leu-Leu-Arg-7-amido-4-methylcoumarin as synthetic substrate); Homo sapiens [Irie 2008a]
- 0.000021 mM for N-[(1R)-1-benzyl-2-pyrrolidin-1-ylpropyl]-2-cyano-4-[(spiro[2.5]oct-6-ylmethyl)amino]pyrimidine-5-carboxamide (inhibition is determined by a fluorometric assay with recombinant Cat S); Homo sapiens [Irie 2008b]
- 0.000021 mM for N-[(1S)-1-(cyclohexylmethyl)-2-[[(1S)-1-methyl-2-[[4-(trifluoromethoxy)phenyl]amino]ethyl]amino]-2-oxoethyl]tetrahydrofuran-3-carboxamide; Rattus norvegicus [Tully 2006c]
- 0.000021 mM for N-[(1S)-1-(cyclohexylmethyl)-2-[[(1S)-1-methyl-2-[[4-(trifluoromethoxy)phenyl]amino]ethyl]amino]-2-oxoethyl]tetrahydrofuran-3-carboxamide (IC50: 21 nM); Homo sapiens [Tully 2006a]
- 0.000021 mM for N2-(6-chloro-1,3-benzoxazol-2-yl)-3-cyclohexyl-N-[(1S)-1-[(5-fluoro-2,3-dihydro-1H-indol-1-yl)methyl]-3-(methylsulfonyl)propyl]-L-alaninamide (IC50: 21 nM); Homo sapiens [Tully 2006a]
- 0.000021 mM for paecilopeptin (i.e. acetyl-Leu-Val-CHO, IC50: 21 nM); Homo sapiens [Shindo 2002]
- 0.000022 mM for (2R)-N-[(3R)-3-cyano-1-(2-phenylethyl)pyrrolidin-3-yl]-2-(cyclohexylmethyl)-4-morpholin-4-yl-4-oxobutanamide; Homo sapiens [Bekkali 2007]
- 0.000022 mM for (2R)-N-[(3R)-3-cyano-1-(cyclopropylmethyl)pyrrolidin-3-yl]-2-(cyclohexylmethyl)-4-morpholin-4-yl-4-oxobutanamide; Homo sapiens [Bekkali 2007]
- 0.000022 mM for 2-cyano-4-[(cyclohexylmethyl)amino]-N-(2-phenylethyl)pyrimidine-5-carboxamide; Homo sapiens [Wiener 2010c]
- 0.000022 mM for 2-cyano-4-[(cyclohexylmethyl)amino]-N-(2-phenylethyl)pyrimidine-5-carboxamide (inhibition is determined by a fluorometric assay with recombinant Cat S); Homo sapiens [Irie 2008b]
- 0.000022 mM for 2-cyano-4-[[(4,4-difluorocyclohexyl)methyl]amino]-N-(2-phenylethyl)pyrimidine-5-carboxamide (inhibition is determined by a fluorometric assay with recombinant Cat S); Homo sapiens [Irie 2008b]
- 0.000022 mM for 4-[2-(1-methylpiperidin-4-yl)ethoxy]-6-[(spiro[2.5]oct-6-ylmethyl)amino]pyrimidine-2-carbonitrile (inhibition is determined by a fluorometric assay with recombinant Cat S); Homo sapiens [Irie 2008b]
- 0.000023 mM for (2R)-N-[(3R)-3-cyano-1-cycloheptylpyrrolidin-3-yl]-2-(cyclohexylmethyl)-4-morpholin-4-yl-4-oxobutanamide; Homo sapiens [Bekkali 2007]
- 0.000023 mM for (2R)-N-[(3R)-3-cyano-1-cyclohexylpyrrolidin-3-yl]-2-(cyclohexylmethyl)-4-morpholin-4-yl-4-oxobutanamide; Homo sapiens [Bekkali 2007]
- 0.000023 mM for 2-[4-methoxy-3-(trifluoromethyl)phenyl]-9H-purine-6-carbonitrile (pH and temperature not specified in the publication); Homo sapiens [Cai 2010b]
- 0.000023 mM for methyl 1-[2-hydroxy-3-[4-(2-oxo-3,4-dihydroquinolin-1(2H)-yl)piperidin-1-yl]propyl]-3-[4-(trifluoromethyl)phenyl]-1,4,6,7-tetrahydro-5H-pyrazolo[4,3-c]pyridine-5-sulfinate; Homo sapiens [Grice 2006]
- 0.000023 mM for methyl 1-[3-[4-(3-oxo-2,3-dihydro-4H-1,4-benzoxazin-4-yl)piperidin-1-yl]propyl]-3-[4-(trifluoromethyl)phenyl]-1,4,6,7-tetrahydro-5H-pyrazolo[4,3-c]pyridine-5-sulfinate; Homo sapiens [Grice 2006]
- 0.000023 mM for morpholine-4-carboxylic acid [1S-(1S-cyano-3-phenylpropylcarbamoyl)-3,3-dimethyl-butyl]-amide (IC50: 23 nM); Homo sapiens [Ward 2002]
- 0.000023 mM for N-[(1S)-1-benzyl-2-pyrrolidin-1-ylethyl]-2-cyano-4-[(spiro[2.5]oct-6-ylmethyl)amino]pyrimidine-5-carboxamide (inhibition is determined by a fluorometric assay with recombinant Cat S); Homo sapiens [Irie 2008b]
- 0.000023 mM for N-[(1S)-1-cyclohexyl-2-([2-[(4-methoxyphenyl)amino]ethyl]amino)-2-oxoethyl]-3-methylbenzamide (IC50: 23 nM); Homo sapiens [Liu 2005]
- 0.000023 mM for tert-butyl [(2S)-1-(2-cyanopyrazolidin-1-yl)-3-methyl-1-oxobutan-2-yl]carbamate; Homo sapiens [Wiener 2010c]
- 0.000024 mM for 2-cyano-N-(4,5-dimethoxybiphenyl-2-yl)-4-[(spiro[2.5]oct-6-ylmethyl)amino]pyrimidine-5-carboxamide (inhibition is determined by a fluorometric assay with recombinant Cat S); Homo sapiens [Irie 2008b]
- 0.000024 mM for 6-[4-(3-hydroxypropoxy)-3-(trifluoromethyl)phenyl]-1-methyl-1H-imidazo[4,5-c]pyridine-4-carbonitrile (pH and temperature not specified in the publication); Homo sapiens [Cai 2010a]
- 0.000024 mM for 7-(2-cyclohexylethyl)-6-[(phenylamino)methyl]-7H-pyrrolo[2,3-d]pyrimidine-2-carbonitrile; Homo sapiens [Wiener 2010c]
- 0.000024 mM for 7-(2-cyclohexylethyl)-6-[(phenylamino)methyl]-7H-pyrrolo[2,3-d]pyrimidine-2-carbonitrile (inhibition profiles are determined by a fluorometric assay with recombinant CAT S employing Z-Leu-Leu-Arg-7-amido-4-methylcoumarin as synthetic substrate); Homo sapiens [Irie 2008a]
- 0.0000246 mM for (4R)-1-acetyl-N-[1-(1,3-benzoxazol-2-yl)-3-methyl-1-oxobutan-2-yl]-4-(phenylsulfonyl)-L-prolinamide (pH and temperature not specified in the publication); Homo sapiens [Kim. M.; Jeon. J.; Song. J.; Suh. K.H.; Kim. Y.H.; Min. K.H.; Lee. K.O. 2013]
- 0.000025 mM for 6-[4-ethoxy-3-(trifluoromethyl)phenyl]-1H-imidazo[4,5-c]pyridine-4-carbonitrile (pH and temperature not specified in the publication); Homo sapiens [Cai 2010a]
- 0.000026 mM for 2-cyano-4-[(2-cyclopentylethyl)amino]-N-methyl-6-[(1-methylpiperidin-4-yl)methoxy]pyrimidine-5-carboxamide (determined by a fluorometric assay with recombinant catS employing L-Leu-Leu-Arg-7-amido-4-methylcoumarin as synthetic substrate); Homo sapiens [Irie 2008c]
- 0.000026 mM for 3-cyclohexyl-N-[2-[(4-methoxyphenyl)amino]ethyl]-N2-[[4-(1H-1,2,4-triazol-1-yl)phenyl]acetyl]-L-alaninamide (IC50: 26 nM); Homo sapiens [Liu 2005]
- 0.000026 mM for N2-(7-chloro-1,3-benzoxazol-2-yl)-3-cyclohexyl-N-(1-methyl-2-[[3-(methylsulfonyl)phenyl]amino]ethyl)-L-alaninamide (IC50: 26 nM); Homo sapiens [Tully 2006a]
- 0.000026 mM for N2-1,3-benzoxazol-2-yl-3-cyclohexyl-N-[(1S)-2-(5-fluoro-2,3-dihydro-1H-indol-1-yl)-1-methylethyl]-L-alaninamide (IC50: 26 nM); Homo sapiens [Tully 2006a]
- 0.000027 mM for (3S)-3-[[N-(6-chloro-1,3-benzoxazol-2-yl)-3-cyclohexyl-L-alanyl]amino]-4-(5-fluoro-2,3-dihydro-1H-indol-1-yl)butanoic acid (IC50: 27 nM); Homo sapiens [Tully 2006a]
- 0.000027 mM for 1-[3-(dimethylamino)propyl]-6-[4-ethoxy-3-(trifluoromethyl)phenyl]-1H-imidazo[4,5-c]pyridine-4-carbonitrile (pH and temperature not specified in the publication); Homo sapiens [Cai 2010a]
- 0.000027 mM for N-[2-[(4-methoxyphenyl)amino]ethyl]-4-methyl-Na-[(3-methylphenyl)carbonyl]-L-phenylalaninamide (IC50: 27 nM); Homo sapiens [Liu 2005]
- 0.000028 mM for 1-methyl-6-[4-[3-(pyrrolidin-1-yl)propoxy]-3-(trifluoromethyl)phenyl]-1H-imidazo[4,5-c]pyridine-4-carbonitrile (pH and temperature not specified in the publication); Homo sapiens [Cai 2010a]
- 0.000028 mM for 4-[4-chloro-3-(trifluoromethyl)phenyl]-6-propylpyrimidine-2-carbonitrile (pH and temperature not specified in the publication); Homo sapiens [Cai 2010b]
- 0.000028 mM for 6-[[4-(4-acetylpiperazin-1-yl)phenoxy]methyl]-7-[2-(4,4-difluorocyclohexyl)ethyl]-7H-pyrrolo[2,3-d]pyrimidine-2-carbonitrile (rat Cat S, Z-Leu-Leu-Arg-7-amido-4-methylcumarin as substrate); Rattus norvegicus [Irie 2008d]
- 0.000028 mM for methyl 1-[2-hydroxy-3-[4-(3-oxo-2,3-dihydro-4H-1,4-benzoxazin-4-yl)piperidin-1-yl]propyl]-3-[4-(trifluoromethyl)phenyl]-1,4,6,7-tetrahydro-5H-pyrazolo[4,3-c]pyridine-5-sulfinate; Homo sapiens [Grice 2006]
- 0.000029 mM for (2R)-N-[(3S)-1-benzyl-3-cyanopyrrolidin-3-yl]-2-(cyclohexylmethyl)-4-morpholin-4-yl-4-oxobutanamide; Homo sapiens [Bekkali 2007]
- 0.000029 mM for 6-[4-[2-(2-oxopyrrolidin-1-yl)ethoxy]-3-(trifluoromethyl)phenyl]pyridine-2-carbonitrile (pH and temperature not specified in the publication); Homo sapiens [Cai 2010c]
- 0.000029 mM for N-[(1S)-1-(1H-indol-2-ylmethyl)-2-([2-[(4-methoxyphenyl)amino]ethyl]amino)-2-oxoethyl]-3-methylbenzamide (IC50: 29 nM); Homo sapiens [Liu 2005]
- 0.000029 mM for N-[2-[(4-methoxyphenyl)amino]ethyl]-Na-[(3-methylphenyl)carbonyl]-L-phenylalaninamide (IC50: 29 nM); Homo sapiens [Liu 2005]
- 0.000029 mM for N2-1,3-benzoxazol-2-yl-3-cyclohexyl-N-[2-[(4-methoxyphenyl)amino]ethyl]-L-alaninamide (IC50: 29 nM); Homo sapiens [Tully 2006a]
- 0.00003 mM for (2S)-1-(4,4'-bipiperidin-1-yl)-3-[3-[4-chloro-3-[(4-chlorophenyl)ethynyl]phenyl]-5-(methylsulfonyl)-4,5,6,7-tetrahydro-1H-pyrazolo[4,3-c]pyridin-1-yl]propan-2-ol; Homo sapiens [Ameriks 2009b]
- 0.00003 mM for 3-[1-(2-hydroxy-3-[5-(methylsulfonyl)-3-[4-(trifluoromethyl)phenyl]-4,5,6,7-tetrahydro-1H-pyrazolo[4,3-c]pyridin-1-yl]propyl)piperidin-4-yl]-1,5-dimethyl-1,3-dihydro-2H-benzimidazol-2-one (IC50: 30 nM); Homo sapiens [Gustin 2005]
- 0.00003 mM for 4-[1-(3-[5-(methylsulfonyl)-3-[3-[[2-(piperidin-1-yl)ethyl]sulfanyl]-4-(trifluoromethyl)phenyl]-4,5,6,7-tetrahydro-1H-pyrazolo[4,3-c]pyridin-1-yl]propyl)piperidin-4-yl]-2H-1,4-benzoxazin-3(4H)-one; Homo sapiens [Lee-Dutra 2010]
- 0.00003 mM for 6-chloro-1-[1-(3-[5-(methylsulfonyl)-3-[4-(trifluoromethyl)phenyl]-4,5,6,7-tetrahydro-1H-pyrazolo[4,3-c]pyridin-1-yl]propyl)piperidin-4-yl]-1,3-dihydro-2H-benzimidazol-2-one (IC50: 30 nM); Homo sapiens [Gustin 2005]
- 0.00003 mM for methyl 1-[3-[4-(6-chloro-2,2-dioxido-3,4-dihydro-1H-2,1,3-benzothiadiazin-1-yl)piperidin-1-yl]-2-hydroxypropyl]-3-[4-(trifluoromethyl)phenyl]-1,4,6,7-tetrahydro-5H-pyrazolo[4,3-c]pyridine-5-sulfinate; Homo sapiens [Grice 2006]
- 0.000031 mM for 2-cyano-4-[(1,4-dioxaspiro[4.5]dec-8-ylmethyl)amino]-N-methyl-6-[(1-methylpiperidin-4-yl)methoxy]pyrimidine-5-carboxamide (determined by a fluorometric assay with recombinant catS employing L-Leu-Leu-Arg-7-amido-4-methylcoumarin as synthetic substrate); Homo sapiens [Irie 2008c]
- 0.000031 mM for 6-[4-[3-(2-ethyl-1H-imidazol-1-yl)propoxy]-3-(trifluoromethyl)phenyl]pyridine-2-carbonitrile (pH and temperature not specified in the publication); Homo sapiens [Cai 2010c]
- 0.000032 mM for 1-[2-(dimethylamino)ethyl]-6-[4-ethoxy-3-(trifluoromethyl)phenyl]-1H-imidazo[4,5-c]pyridine-4-carbonitrile (pH and temperature not specified in the publication); Homo sapiens [Cai 2010a]
- 0.000032 mM for 2-cyano-4-[(cyclohexylmethyl)(methyl)amino]-N-(2-phenylethyl)pyrimidine-5-carboxamide (inhibition is determined by a fluorometric assay with recombinant Cat S); Homo sapiens [Irie 2008b]
- 0.000032 mM for 4-propyl-6-[4-(trifluoromethoxy)-3-(trifluoromethyl)phenyl]pyrimidine-2-carbonitrile (pH and temperature not specified in the publication); Homo sapiens [Cai 2010b]
- 0.000032 mM for methyl 3-(4-bromophenyl)-1-[2-hydroxy-3-[4-(3-oxo-2,3-dihydro-4H-1,4-benzoxazin-4-yl)piperidin-1-yl]propyl]-1,4,6,7-tetrahydro-5H-pyrazolo[4,3-c]pyridine-5-sulfinate; Homo sapiens [Grice 2006]
- 0.000032 mM for N-[(1S)-2-[[(1S)-1-methyl-2-[[4-(trifluoromethoxy)phenyl]amino]ethyl]amino]-2-oxo-1-[(2-phenylethyl)sulfonyl]ethyl]morpholine-4-carboxamide; Rattus norvegicus [Tully 2006c]
- 0.000033 mM for 2-[N-(4-cyanophenyl)-L-phenylalanyl]pyrazolidine-1-carbonitrile; Homo sapiens [Wiener 2010c]
- 0.000033 mM for 3-chloro-N-[2-[(4-methoxyphenyl)amino]ethyl]-Na-[(3-methylphenyl)carbonyl]-L-phenylalaninamide (IC50: 33 nM); Homo sapiens [Liu 2005]
- 0.000033 mM for 6-(4-chlorobenzyl)-7-(2-cycloheptylethyl)-7H-pyrrolo[2,3-d]pyrimidine-2-carbonitrile (inhibition profiles are determined by a fluorometric assay with recombinant CAT S employing Z-Leu-Leu-Arg-7-amido-4-methylcoumarin as synthetic substrate); Homo sapiens [Irie 2008a]
- 0.000033 mM for methyl 3-(4-bromophenyl)-1-[2-hydroxy-3-[4-(2-oxo-3,4-dihydroquinolin-1(2H)-yl)piperidin-1-yl]propyl]-1,4,6,7-tetrahydro-5H-pyrazolo[4,3-c]pyridine-5-sulfinate; Homo sapiens [Grice 2006]

References:
[Cywin 2003] Cywin, C.L.; Firestone, R.A.; McNeil, D.W.; Grygon, C.A.; Crane, K.M.; White, D.M.; Kinkade, P.R.; Hopkins, J.L.; Davidson, W.; Labadia, M.E.; Wildeson, J.; Morelock, M.M.; Peterson, J.D.; Raymond, E.L.; Brown, M.L.; Spero, D.M. The design of potent hydrazones and disulfides as cathepsin S inhibitors (2003), Bioorg. Med. Chem., 11, 733-740.
[Ward 2002] Ward, Y.D.; Thomson, D.S.; Frye, L.L.; Cywin, C.L.; Morwick, T.; Emmanuel, M.J.; Zindell, R.; McNeil, D.; Bekkali, Y.; Girardot, M.; Hrapchak, M.; DeTuri, M.; Crane, K.; White, D.; Pav, S.; Wang, Y.; Hao, M.H.; Grygon, C.A.; Labadia, M.E.; Freeman, D.M.; Davidson, W.; Hopkins, J.L.; Brown, M.L.; Spero, D.M.; Giradot, M. Design and synthesis of dipeptide nitriles as reversible and potent Cathepsin S inhibitors (2002), J. Med. Chem., 45, 5471-5482.
[Shindo 2002] Shindo, K.; Suzuki, H.; Okuda, T. Paecilopeptin, a new cathepsin S inhibitor produced by Paecilomyces carneus (2002), Biosci. Biotechnol. Biochem., 66, 2444-2448.
[Gustin 2005] Gustin, D.J.; Sehon, C.A.; Wei, J.; Cai, H.; Meduna, S.P.; Khatuya, H.; Sun, S.; Gu, Y.; Jiang, W.; Thurmond, R.L.; Karlsson, L.; Edwards, J.P. Discovery and SAR studies of a novel series of noncovalent cathepsin S inhibitors (2005), Bioorg. Med. Chem. Lett., 15, 1687-1691.
[Liu 2005] Liu, H.; Tully, D.C.; Epple, R.; Bursulaya, B.; Li, J.; Harris, J.L.; Williams, J.A.; Russo, R.; Tumanut, C.; Roberts, M.J.; Alper, P.B.; He, Y.; Karanewsky, D.S. Design and synthesis of arylaminoethyl amides as noncovalent inhibitors of cathepsin S. Part 1 (2005), Bioorg. Med. Chem. Lett., 15, 4979-4984.
[Tully 2006a] Tully, D.C.; Liu, H.; Alper, P.B.; Chatterjee, A.K.; Epple, R.; Roberts, M.J.; Williams, J.A.; Nguyen, K.T.; Woodmansee, D.H.; Tumanut, C.; Li, J.; Spraggon, G.; Chang, J.; Tuntland, T.; Harris, J.L.; Karanewsky, D.S. Synthesis and evaluation of arylaminoethyl amides as noncovalent inhibitors of cathepsin S. Part 3: heterocyclic P3 (2006), Bioorg. Med. Chem. Lett., 16, 1975-1980.
[Grice 2006] Grice, C.A.; Tays, K.; Khatuya, H.; Gustin, D.J.; Butler, C.R.; Wei, J.; Sehon, C.A.; Sun, S.; Gu, Y.; Jiang, W.; Thurmond, R.L.; Karlsson, L.; Edwards, J.P. The SAR of 4-substituted (6,6-bicyclic) piperidine cathepsin S inhibitors (2006), Bioorg. Med. Chem. Lett., 16, 2209-2212.
[Tully 2006c] Tully, D.C.; Liu, H.; Chatterjee, A.K.; Alper, P.B.; Epple, R.; Williams, J.A.; Roberts, M.J.; Woodmansee, D.H.; Masick, B.T.; Tumanut, C.; Li, J.; Spraggon, G.; Hornsby, M.; Chang, J.; Tuntland, T.; Hollenbeck, T.; Gordon, P.; Harris, J.L.; Karanewsky, D.S. Synthesis and SAR of arylaminoethyl amides as noncovalent inhibitors of cathepsin S: P3 cyclic ethers (2006), Bioorg. Med. Chem. Lett., 16, 5112-5117.
[Bekkali 2007] Bekkali, Y.; Thomson, D.S.; Betageri, R.; Emmanuel, M.J.; Hao, M.H.; Hickey, E.; Liu, W.; Patel, U.; Ward, Y.D.; Young, E.R.; Nelson, R.; Kukulka, A.; Brown, M.L.; Crane, K.; White, D.; Freeman, D.M.; Labadia, M.E.; Wildeson, J.; Spero, D.M. Identification of a novel class of succinyl-nitrile-based cathepsin S inhibitors (2007), Bioorg. Med. Chem. Lett., 17, 2465-2469.
[Gauthier 2007] Gauthier, J.Y.; Black, W.C.; Courchesne, I.; Cromlish, W.; Desmarais, S.; Houle, R.; Lamontagne, S.; Li, C.S.; Masse, F.; McKay, D.J.; Ouellet, M.; Robichaud, J.; Truchon, J.F.; Truong, V.L.; Wang, Q.; Percival, M.D. The identification of potent, selective, and bioavailable cathepsin S inhibitors (2007), Bioorg. Med. Chem. Lett., 17, 4929-4933.
[Irie 2008a] Irie, O.; Ehara, T.; Iwasaki, A.; Yokokawa, F.; Sakaki, J.; Hirao, H.; Kanazawa, T.; Teno, N.; Horiuchi, M.; Umemura, I.; Gunji, H.; Masuya, K.; Hitomi, Y.; Iwasaki, G.; Nonomura, K.; Tanabe, K.; Fukaya, H.; Kosaka, T.; Snell, C.R.; Hallett, A. Discovery of selective and nonpeptidic cathepsin S inhibitors (2008), Bioorg. Med. Chem. Lett., 18, 3959-3962.
[Irie 2008b] Irie, O.; Yokokawa, F.; Ehara, T.; Iwasaki, A.; Iwaki, Y.; Hitomi, Y.; Konishi, K.; Kishida, M.; Toyao, A.; Masuya, K.; Gunji, H.; Sakaki, J.; Iwasaki, G.; Hirao, H.; Kanazawa, T.; Tanabe, K.; Kosaka, T.; Hart, T.W.; Hallett, A. 4-Amino-2-cyanopyrimidines: novel scaffold for nonpeptidic cathepsin S inhibitors (2008), Bioorg. Med. Chem. Lett., 18, 4642-4646.
[Irie 2008c] Irie, O.; Kosaka, T.; Kishida, M.; Sakaki, J.; Masuya, K.; Konishi, K.; Yokokawa, F.; Ehara, T.; Iwasaki, A.; Iwaki, Y.; Hitomi, Y.; Toyao, A.; Gunji, H.; Teno, N.; Iwasaki, G.; Hirao, H.; Kanazawa, T.; Tanabe, K.; Hiestand, P.C.; Malcangio, M.; Fox, A.J.; Bevan, S.J.; Yaqoob, M.; Culshaw, A.J.; Hart, T.W.; Hallet, A. Overcoming hERG issues for brain-penetrating cathepsin S inhibitors: 2-cyanopyrimidines. Part 2 (2008), Bioorg. Med. Chem. Lett., 18, 5280-5284.
[Irie 2008d] Irie, O.; Kosaka, T.; Ehara, T.; Yokokawa, F.; Kanazawa, T.; Hirao, H.; Iwasaki, A.; Sakaki, J.; Teno, N.; Hitomi, Y.; Iwasaki, G.; Fukaya, H.; Nonomura, K.; Tanabe, K.; Koizumi, S.; Uchiyama, N.; Bevan, S.J.; Malcangio, M.; Gentry, C.; Fox, A.J.; Yaqoob, M.; Culshaw, A.J.; Allan Hallett, A.J. Discovery of orally bioavailable cathepsin S inhibitors for the reversal of neuropathic pain (2008), J. Med. Chem., 51, 5502-5505.
[Ameriks 2009b] Ameriks, M.K.; Cai, H.; Edwards, J.P.; Gebauer, D.; Gleason, E.; Gu, Y.; Karlsson, L.; Nguyen, S.; Sun, S.; Thurmond, R.L.; Zhu, J. Pyrazole-based arylalkyne cathepsin S inhibitors. Part II: optimization of cellular potency (2009), Bioorg. Med. Chem. Lett., 19, 6135-6139.
[Lee-Dutra 2010] Lee-Dutra, A.; Wiener, D.K.; Arienti, K.L.; Liu, J.; Mani, N.; Ameriks, M.K.; Axe, F.U.; Gebauer, D.; Desai, P.J.; Nguyen, S.; Randal, M.; Thurmond, R.L.; Sun, S.; Karlsson, L.; Edwards, J.P.; Jones, T.K.; Grice, C.A. Discovery and SAR of novel pyrazole-based thioethers as cathepsin S inhibitors: part 1 (2010), Bioorg. Med. Chem. Lett., 20, 2370-2374.
[Wiener 2010a] Wiener, J.J.; Wickboldt, A.T.; Wiener, D.K.; Lee-Dutra, A.; Edwards, J.P.; Karlsson, L.; Nguyen, S.; Sun, S.; Jones, T.K.; Grice, C.A. Discovery and SAR of novel pyrazole-based thioethers as cathepsin S inhibitors. Part 2: Modification of P3, P4, and P5 regions (2010), Bioorg. Med. Chem. Lett., 20, 2375-2378.
[Wiener 2010b] Wiener, D.K.; Lee-Dutra, A.; Bembenek, S.; Nguyen, S.; Thurmond, R.L.; Sun, S.; Karlsson, L.; Grice, C.A.; Jones, T.K.; Edwards, J.P. Thioether acetamides as P3 binding elements for tetrahydropyrido-pyrazole cathepsin S inhibitors (2010), Bioorg. Med. Chem. Lett., 20, 2379-2382.
[Wiener 2010c] Wiener, J.J.; Sun, S.; Thurmond, R.L. Recent advances in the design of cathepsin S inhibitors (2010), Curr. Top. Med. Chem., 10, 717-732.
[Cai 2010a] Cai, J.; Baugh, M.; Black, D.; Long, C.; Jonathan Bennett, D.; Dempster, M.; Fradera, X.; Gillespie, J.; Andrews, F.; Boucharens, S.; Bruin, J.; Cameron, K.S.; Cumming, I.; Hamilton, W.; Jones, P.S.; Kaptein, A.; Kinghorn, E.; Maidment, M.; Martin, I.; Mitchell, A.; Rankovic, Z.; Robinson, J.; Scullion, P.; Uitdehaag, J.C.; Vink, P.; Westwood, P.; van Zeeland, M.; van Berkom, L.; Bastiani, M.; Meulemans, T. 6-Phenyl-1H-imidazo[4,5-c]pyridine-4-carbonitrile as cathepsin S inhibitors (2010), Bioorg. Med. Chem. Lett., 20, 4350-4354.
[Cai 2010b] Cai, J.; Bennett, D.J.; Rankovic, Z.; Dempster, M.; Fradera, X.; Gillespie, J.; Cumming, I.; Finlay, W.; Baugh, M.; Boucharens, S.; Bruin, J.; Cameron, K.S.; Hamilton, W.; Kerr, J.; Kinghorn, E.; McGarry, G.; Robinson, J.; Scullion, P.; Uitdehaag, J.C.; van Zeeland, M.; Potin, D.; Saniere, L.; Fouquet, A.; Chevallier, F.; Deronzier, H.; Dorleans, C.; Nicolai, E. 2-Phenyl-9H-purine-6-carbonitrile derivatives as selective cathepsin S inhibitors (2010), Bioorg. Med. Chem. Lett., 20, 4447-4450.
[Cai 2010c] Cai, J.; Fradera, X.; van Zeeland, M.; Dempster, M.; Cameron, K.S.; Bennett, D.J.; Robinson, J.; Popplestone, L.; Baugh, M.; Westwood, P.; Bruin, J.; Hamilton, W.; Kinghorn, E.; Long, C.; Uitdehaag, J.C. 4-(3-Trifluoromethylphenyl)-pyrimidine-2-carbonitrile as cathepsin S inhibitors: N3, not N1 is critically important (2010), Bioorg. Med. Chem. Lett., 20, 4507-4510.
[Kim. M.; Jeon. J.; Song. J.; Suh. K.H.; Kim. Y.H.; Min. K.H.; Lee. K.O. 2013] Kim. M.; Jeon. J.; Song. J.; Suh. K.H.; Kim. Y.H.; Min. K.H.; Lee. K.O. Synthesis of proline analogues as potent and selective cathepsin S inhibitors (2013), Bioorg. Med. Chem. Lett., 23, 3140-3144.